HSV US3 to intrinsic apoptotic pathway
KEGG network element N00585, Homo sapiens
Type: Pathogen

Definition:
US3 -| BAD

Steps:
(1) US3 inhibits BAD.

Perturbants:
K19439 (US3)  US3; Simplexvirus serine/threonine-protein kinase US3

Genes:
BAD; BCL2 associated agonist of cell death (GeneID 572)

Network maps:
Apoptosis (nt06524)
Herpes simplex virus 1 (HSV-1) (nt06168)

Pathways:
Herpes simplex virus 1 infection (hsa05168)

Diseases:
Herpes simplex virus infection (H00365)

References:
Ogg PD et al. The HSV-1 Us3 protein kinase is sufficient to block apoptosis induced by overexpression of a variety of Bcl-2 family members. Virology 319:212-24 (2004) doi:10.1016/j.virol.2003.10.019
Cartier A et al. The Us3 protein kinase of herpes simplex virus 1 blocks apoptosis and induces phosporylation of the Bcl-2 family member Bad. Exp Cell Res 291:242-50 (2003) doi:10.1016/s0014-4827(03)00375-6
Diehl N and Schaal H. Make yourself at home: viral hijacking of the PI3K/Akt signaling pathway. Viruses 5:3192-212 (2013) doi:10.3390/v5123192
